scutellarein 4'-methyl ether + S-adenosyl-L-methionine = ladanein + S-adenosyl-L-homocysteine
Rhea reaction RHEA:73111

Left side:
- scutellarein 4'-methyl ether [scutellarein-7-olate 4'-methyl ether]: CHEBI:192755; formula C16H11O6, charge -1; SMILES COc1ccc(-c2cc(=O)c3c(O)c(O)c([O-])cc3o2)cc1
- S-adenosyl-L-methionine [S-adenosyl-L-methionine zwitterion]: CHEBI:59789; formula C15H23N6O5S, charge 1; SMILES C[S+](CC[C@H]([NH3+])C(=O)[O-])C[C@H]1O[C@@H](n2cnc3c(N)ncnc32)[C@H](O)[C@@H]1O
Right side:
- ladanein: CHEBI:192702; formula C17H14O6, charge 0; SMILES COc1ccc(-c2cc(=O)c3c(O)c(O)c(OC)cc3o2)cc1
- S-adenosyl-L-homocysteine [S-adenosyl-L-homocysteine zwitterion]: CHEBI:57856; formula C14H20N6O5S, charge 0; SMILES Nc1ncnc2c1ncn2[C@@H]1O[C@H](CSCC[C@H]([NH3+])C(=O)[O-])[C@@H](O)[C@H]1O
Reaction SMILES (left to right): COC1=CC=C(C2=CC(=O)C3=C(/C=C([O-])\C(O)=C/3O)O2)C=C1.C[S+](CC[C@H]([NH3+])C(=O)[O-])C[C@H]1O[C@@H](N2C=NC3=C2N=CN=C3N)[C@H](O)[C@@H]1O>>COC1=CC=C(C2=CC(=O)C3=C(C=C(OC)C(O)=C3O)O2)C=C1.NC1=NC=NC2=C1N=CN2[C@@H]1O[C@H](CSCC[C@H]([NH3+])C(=O)[O-])[C@@H](O)[C@H]1O
Status: approved, chemically balanced.

Enzymes curated in Swiss-Prot (2 proteins, 1 organisms):
- Ocimum basilicum (Sweet basil): FOMT1, Flavonoid 7-O-methyltransferase 1 (K0I977; physiological direction left-to-right; experimental; PMID:22923679); FOMT2, Flavonoid 7-O-methyltransferase 2 (K0II72; physiological direction left-to-right; experimental; PMID:22923679)

Literature: PMID:22923679
